TreR regulon
Klebsiella pneumoniae subsp. pneumoniae MGH 78578, RegPrecise 3

Biological process: Trehalose utilization
Effector: Trehalose-6-phosphate
Regulator family: LacI
Regulator locus tag: KPN_04653
Regulog: TreR - Enterobacteriales
Regulator type: Transcription factor
Regulation mode: repressor
Size: 2 genes in 1 operons
Method: comparative genomics reconstruction; positions are relative to the first gene's start codon

Regulated operons:
Operon treB-treC
  Site: TTTCGGGAACGTTCCCATTT at -97 (score 7.1)
  treB (KPN_04652): PTS system, trehalose-specific IIB component (EC 2.7.1.69) / PTS system, trehalose-specific IIC component (EC 2.7.1.69)
  treC (KPN_04651): Trehalose-6-phosphate hydrolase (EC 3.2.1.93)
